Glycine biosynthesis in Listeria monocytogenes serotype 4a (strain HCC23)

Class: Amino-acid biosynthesis

Sub-pathway: glycine from L-serine
Step 1 of 1: Serine hydroxymethyltransferase, gene glyA (LMHCC_0058), UniProt B8DBH0, EC 2.1.2.1
  (6R)-5,10-methylene-5,6,7,8-tetrahydrofolate + glycine + H2O = (6S)-5,6,7,8-tetrahydrofolate + L-serine [RHEA:15481]
  Cofactors: pyridoxal 5'-phosphate
  Location: Cytoplasm
  Evidence for the pathway: by sequence model
